Guyton Model: non_muscle_autoregulatory_local_blood_flow_control (CellML model, repository biosimulations/biosimulations-physiome)

Publication: PMID 4334846

This is a CellML 1.1 version of the Non-Muscle Local Blood Flow Control Module of the Guyton Circulation model. To run, click on "Solve using OpenCell" and all dependent files and components will be imported. To run offline, please download all files from the workspace into the same directory and open "NM_blood_flow.cellml" in OpenCell.
This CellML model has been validated. Due to the differences between procedural code (in this case C-code) and declarative languages (CellML), some aspects of the original model were not able to be encapsulated by the CellML model (such as the damping of variables). This may effect the transient behaviour of the model, however the steady-state behaviour would remain the same. The equations in this file and the steady-state output from the model conform to the results from the MODSIM program.
Arthur Guyton (1919-2003) was an American physiologist who became famous for his 1950s experiments in which he studied the physiology of cardiac output and its relationship with the peripheral circulation. The results of these experiments challenged the conventional wisdom that it was the heart itself that controlled cardiac output. Instead Guyton demonstrated that it was the need of the body tissues for oxygen which was the real regulator of cardiac output. The "Guyton Curves" describe the relationship between right atrial pressures and cardiac output, and they form a foundation for understanding the physiology of circulation.
The Guyton model of fluid, electrolyte, and circulatory regulation is an extensive mathematical model of human circulatory physiology, capable of simulating a variety of experimental conditions, and contains a number of linked subsystems relating to circulation and its neuroendocrine control.
This is a CellML translation of the Guyton model of the regulation of the circulatory system. The complete model consists of separate modules each of which characterise a separate physiological subsystems. The Circulation Dynamics is the primary system, to which other modules/blocks are connected. The other modules characterise the dynamics of the kidney, electrolytes and cell water, thirst and drinking, hormone regulation, autonomic regulation, cardiovascular system etc, and these feedback on the central circulation model. The CellML code in these modules is based on the C code from the programme C-MODSIM created by Dr Jean-Pierre Montani.
The circulatory system is divided into three separate parts for blood flow control:(1) the kidneys which are presented in an entirely separate CellML model; (2) non-muscle local blood flow control; and (3) muscle local blood flow control. This particular CellML model describes non-muscle autoregulatory local blood flow control. This portion of the circulation has three separate parallel autoregulatory processes, one of which occurs in a matter of minutes, another over a period of tens of minutes, and a third over a period of weeks. All of these are considered to respond to changes in tissue oxygen level. The first two are rapid metabolic feedback effects, one almost instantaneous and the other occurring over a period of tens of minutes to an hour or so. The third is considered to be structural changes that result over a period of weeks and may be a consequence of the vasodilation or vasoconstriction that occurs during the two short-term metabolic stages.
There are several publications referring to the Guyton model. One of these papers is cited below:
Circulation: Overall Regulation, A.C. Guyton, T.G. Coleman, and H.J. Granger, 1972, Annual Review of Physiology , 34, 13-44. PubMed ID: 4334846

Component input_values
  values: POT = 35.1148 mmHg